Left side:
- (Z)-4-methylsufinylbutyl-N-(sulfonatooxy)methanimidothioate: CHEBI:183093; formula C6H11NO5S3, charge -2; SMILES CS(=O)CCCC/C([S-])=N/OS(=O)(=O)[O-]
Right side:
- sulforaphane: CHEBI:47807; formula C6H11NOS2, charge 0; SMILES CS(=O)CCCCN=C=S
- sulfate: CHEBI:16189; formula O4S, charge -2; SMILES O=S(=O)([O-])[O-]
Reaction SMILES (left to right): CS(=O)CCCC/C([S-])=N/OS(=O)(=O)[O-]>>CS(=O)CCCCN=C=S.O=S(=O)([O-])[O-]
Status: approved, chemically balanced.

Literature: PMID:11752388, PMID:15845404

These participants make up RHEA:69288: (Z)-4-methylsufinylbutyl-N-(sulfonatooxy)methanimidothioate = sulforaphane + sulfate
Comment: This reaction can occur spontaneously.
Specific form of: a (Z)-N-(sulfonatooxy)alkanimidothioate = an isothiocyanate + sulfate (RHEA:69264)
